MNXR194693: reaction in the MetaNetX namespace

Reaction: diphosphate (MNXM11) + AMP (MNXM728294) + 3-methylpentanoyl-CoA (MNXM818604) = 3-methylpentanoate (MNXM36612) + ATP (MNXM3) + CoA (MNXM727276)
Mass and charge balanced.
Compounds:
- diphosphate (MNXM11; chebi:33019), HO7P2, charge -3, SMILES [H]OP(=O)([O-])OP(=O)([O-])[O-]
- AMP (MNXM728294; chebi:456215), C10H12N5O7P, charge -2, SMILES NC1=NC=NC2=C1N=CN2[C@@H]1O[C@H](COP(=O)([O-])[O-])[C@@H](O)[C@H]1O
- 3-methylpentanoyl-CoA (MNXM818604; chebi:167613), C27H42N7O17P3S, charge -4, SMILES CCC(C)CC(=O)SCCNC(=O)CCNC(=O)[C@H](O)C(C)(C)COP(=O)([O-])OP(=O)([O-])OC[C@H]1O[C@@H](N2C=NC3=C2N=CN=C3N)[C@H](O)[C@@H]1OP(=O)([O-])[O-]
- 3-methylpentanoate (MNXM36612; chebi:167610), C6H11O2, charge -1, SMILES CCC(C)CC(=O)[O-]
- ATP (MNXM3; chebi:30616), C10H12N5O13P3, charge -4, SMILES NC1=NC=NC2=C1N=CN2[C@@H]1O[C@H](COP(=O)([O-])OP(=O)([O-])OP(=O)([O-])[O-])[C@@H](O)[C@H]1O
- CoA (MNXM727276; chebi:57287), C21H32N7O16P3S, charge -4, SMILES CC(C)(COP(=O)([O-])OP(=O)([O-])OC[C@H]1O[C@@H](N2C=NC3=C2N=CN=C3N)[C@H](O)[C@@H]1OP(=O)([O-])[O-])[C@@H](O)C(=O)NCCC(=O)NCCS

The same reaction in each source database:
- Rhea 66992: 3-methylpentanoate + ATP + CoA = 3-methylpentanoyl-CoA + AMP + diphosphate
